Obesity- and aging-driven systemic inflammation as a convergent pathway to neurovascular and neuronal injury
Review: Systemic inflammation after stroke. Therapy and perspective. Abuzan Mihaela, et al. GeroScience. 2026 Apr;48(2). PMC12972390, F2

Obesity- and aging-driven systemic inflammation as a convergent pathway to neurovascular and neuronal injury. Both obesity and aging contribute to a state of chronic systemic inflammation characterized by elevated cytokines, reactive oxygen species (ROS), circulating antibodies, and activated immune cells (monocytes, eosinophils, basophils, neutrophils). These inflammatory mediators disrupt neurovascular homeostasis through multiple mechanisms, including increased blood–brain barrier (BBB) permeability, glial activation, endothelial injury, demyelination, and mitochondrial dysfunction. The resulting oxidative stress and immune dysregulation amplify neuronal vulnerability, ultimately leading to progressive neuronal damage. This figure highlights systemic inflammation as a shared mechanistic axis linking obesity and aging to neurodegeneration
